superpathway of UDP-N-acetylglucosamine-derived O-antigen building blocks biosynthesis

31 reactions in ModelSEED biochemistry, ordered through shared intermediates.

1. D-Glucosamine 1-phosphate 1,6-phosphomutase (rxn01485): D-Glucosamine1-phosphate <=> D-Glucosamine phosphate. EC 5.4.2.10; dG'0 -0.8 +/- 0.1 kcal/mol (openTECR)
2. L-glutamine:D-fructose-6-phosphate isomerase (deaminating) (rxn15064): L-Glutamine + beta-D-Fructose 6-phosphate <=> L-Glutamate + D-Glucosamine phosphate. EC 2.6.1.16; dG'0 -6.0 +/- 0.7 kcal/mol (eQuilibrator)
3. UDP-2-acetamido-3-amino-2,3-dideoxy-alpha-D-glucuronate:2-oxoglutarate aminotransferase (rxn40033): L-Glutamate + UDP-2-acetamido-2-deoxy-alpha-D-ribo-hex-3-uluronate <=> 2-Oxoglutarate + UDP-2-acetamido-3-amino-2,3-dideoxy-alpha-D-glucuronate. EC 2.6.1.98; dG'0 7.0 +/- 0.6 kcal/mol (eQuilibrator)
4. acetyl-CoA:UDP-2-acetamido-3-amino-2,3-dideoxy-alpha-D-glucuronate 3-N-acetyltransferase (rxn40004): Acetyl-CoA + UDP-2-acetamido-3-amino-2,3-dideoxy-alpha-D-glucuronate <=> CoA + H+ + UDP-2,3-diacetamido-2,3-dideoxy-alpha-D-glucuronate. EC 2.3.1.201; dG'0 -5.0 +/- 0.6 kcal/mol (eQuilibrator)
5. 2,3-diacetamido-2,3-dideoxy-alpha-D-glucuronate 2-epimerase (rxn16442): UDP-2,3-diacetamido-2,3-dideoxy-alpha-D-glucuronate <=> UDP-2,3-diacetamido-2,3-dideoxy-alpha-D-mannuronate. EC 5.1.3.23; dG'0 0.0 +/- 0.0 kcal/mol (eQuilibrator)
6. beta-D-Glucose 6-phosphate ketol-isomerase (rxn02380): beta-D-Glucose 6-phosphate <=> D-fructose-6-phosphate. EC 5.3.1.9; dG'0 0.7 +/- 0.3 kcal/mol (openTECR)
7. Acetyl-CoA:D-glucosamine-1-phosphate N-acetyltransferase (rxn03638): Acetyl-CoA + D-Glucosamine1-phosphate <=> CoA + H+ + N-Acetyl-D-glucosamine1-phosphate. EC 2.3.1.157
8. UTP:N-acetyl-alpha-D-glucosamine-1-phosphate uridylyltransferase (rxn00293): UTP + H+ + N-Acetyl-D-glucosamine1-phosphate <=> PPi + UDP-N-acetylglucosamine. EC 2.7.7.23; dG'0 0.4 +/- 0.0 kcal/mol (openTECR)
9. UDP-N-acetyl-D-glucosamine 4-epimerase (rxn00295): UDP-N-acetylglucosamine <=> UDP-N-acetyl-D-galactosamine. EC 5.1.3.2, 5.1.3.7; dG'0 -0.6 +/- 0.0 kcal/mol (openTECR)
10. glucose-6-phosphate isomerase (rxn20522): beta-D-Glucose 6-phosphate <=> beta-D-Fructose 6-phosphate. EC 5.3.1.9; dG'0 0.7 +/- 0.3 kcal/mol (openTECR)
11. Glucose 6 Phosphate Isomerase (rxn33838): D-glucose-6-phosphate <=> beta-D-Fructose 6-phosphate. EC 5.3.1.9; dG'0 0.7 +/- 0.3 kcal/mol (openTECR)
12. Acetyl-CoA:D-glucosamine-1-phosphate N-acetyltransferase (rxn33581): Acetyl-CoA + D-Glucosamine1-phosphate <=> CoA + H+ + N-Acetyl-alpha-D-glucosamine 1-phosphate. EC 2.3.1.157
13. N-acetylglucosamine-1-phosphate uridyltransferase (rxn28025): UTP + H+ + N-Acetyl-alpha-D-glucosamine 1-phosphate <=> PPi + UDP-N-acetylglucosamine. EC 2.7.7.23; dG'0 0.4 +/- 0.0 kcal/mol (openTECR)
14. UDP-N-acetyl-D-glucosamine 2-epimerase (rxn00297): UDP-N-acetylglucosamine <=> UDP-N-acetyl-D-mannosamine. EC 5.1.3.14; dG'0 -0.6 +/- 0.0 kcal/mol (openTECR)
15. UDPMANNACADEHYDROG-RXN.c (rxn27414): H2O + 2 NAD + UDP-N-acetyl-D-mannosamine <=> 2 NADH + 3 H+ + UDP-N-acetyl-beta-D-mannosaminouronate. EC 1.1.1.-, 1.1.1.336; dG'0 -2.5 +/- 0.6 kcal/mol (eQuilibrator)
16. UDP-2-acetamido-2,6-dideoxy-beta-L-talose 2-epimerase (rxn40418): UDP-2-acetamido-2,6-dideoxy-beta-L-talose <=> UDP-N-acetyl-beta-L-fucosamine. EC 5.1.3.28; dG'0 0.0 +/- 0.0 kcal/mol (eQuilibrator)
17. unnamed reaction (rxn41689): NAD-P-OR-NOP + UDP-N-acetyl-alpha-D-fucosamine <=> H+ + UDP-2-acetamido-2,6-dideoxy-alpha-D-xylo-4-hexulose + NADH-P-OR-NOP
18. unnamed reaction (rxn42313): H2O + UDP-2-acetamido-3-acetamidino-2,3-dideoxy-alpha-D-mannuronate => NH3 + UDP-2,3-diacetamido-2,3-dideoxy-alpha-D-mannuronate. EC 3.5.3.-
19. unnamed reaction (rxn44590): NAD-P-OR-NOP + UDP-2-acetamido-2,6-dideoxy-beta-L-talose <=> H+ + NADH-P-OR-NOP + UDP-2-acetamido-2,6-dideoxy-beta-L-lyxo-4-hexulose
20. unnamed reaction (rxn47492): UDP-2-acetamido-2,6-dideoxy-beta-L-arabino-hexos-4-ulose <=> UDP-2-acetamido-2,6-dideoxy-beta-L-lyxo-4-hexulose. dG'0 0.0 +/- 0.0 kcal/mol (eQuilibrator)
21. unnamed reaction (rxn44601): NAD-P-OR-NOP + UDP-6-deoxy-N- acetylglucosamine <=> H+ + UDP-2-acetamido-2,6-dideoxy-alpha-D-xylo-4-hexulose + NADH-P-OR-NOP
22. unnamed reaction (rxn45736): NAD-P-OR-NOP + UDP-N-acetyl-beta-L-rhamnosamine <=> H+ + NADH-P-OR-NOP + UDP-2-acetamido-2,6-dideoxy-beta-L-lyxo-4-hexulose
23. unnamed reaction (rxn48030): UDP-N-acetyl-beta-L-rhamnosamine <=> UDP-N-acetyl-beta-L-quinovosamine. dG'0 0.0 +/- 0.0 kcal/mol (eQuilibrator)
24. unnamed reaction (rxn48139): H2O + UDP-2,6-dideoxy-2-acetamidino-beta-L-galactose => NH3 + UDP-N-acetyl-beta-L-fucosamine
25. UDP-N-acetyl-D-glucosamine:NAD+ 6-oxidoreductase (rxn00298): H2O + 2 NAD + UDP-N-acetylglucosamine <=> 2 NADH + 3 H+ + UDP-N-acetyl-D-glucosaminouronate. EC 1.1.1.136
26. UDP-N-acetyl-D-glucosaminuronate 4-epimerase (rxn14342): UDP-N-acetyl-D-glucosaminouronate <=> UDP-N-acetyl-D-galactosaminuronic acid. EC 5.1.3.-; dG'0 0.0 +/- 0.0 kcal/mol (eQuilibrator)
27. UDP-N-acetylglucosamine hydro-lyase (inverting; UDP-2-acetamido-2,6-dideoxy-beta-L-arabino-hexos-4-ulose-forming) (rxn16543): UDP-N-acetylglucosamine => H2O + UDP-2-acetamido-2,6-dideoxy-beta-L-arabino-hexos-4-ulose. EC 4.2.1.115
28. UDP-N-acetylglucosamine C-6 dehydratase (rxn23510): UDP-N-acetylglucosamine => H2O + UDP-2-acetamido-4-dehydro-2,6-dideoxyglucose. EC 4.2.1.135
29. UDP-N-acetyl-2-amino-2-deoxy-alpha-D-glucuronate:NAD+ 3-oxidoreductase (rxn40032): NAD + UDP-N-acetyl-D-glucosaminouronate <=> NADH + H+ + UDP-2-acetamido-2-deoxy-alpha-D-ribo-hex-3-uluronate. EC 1.1.1.335; dG'0 2.2 +/- 0.4 kcal/mol (eQuilibrator)
30. UDP-N-acetyl--D-glucosamine hydro-lyase (retaining, UDP-2-acetamido-2,6-dideoxy--D-xylo-hex-4-ulose-forming) (rxn44148): UDP-N-acetylglucosamine => H2O + UDP-2-acetamido-2,6-dideoxy-alpha-D-xylo-4-hexulose. EC 4.2.1.135
31. unnamed reaction (rxn44937): UDP-N-acetylglucosamine <=> UDP-GalNAc. EC 5.1.3.7; dG'0 -0.6 +/- 0.0 kcal/mol (openTECR)

Classes: UDP-sugar Biosynthesis; Sugar Nucleotide Biosynthesis; Sugar Biosynthesis; Carbohydrate Biosynthesis

Contains: D-sorbitol biosynthesis I; UDP-2,3-diacetamido-2,3-dideoxy-α-D-mannuronate biosynthesis; UDP-N-acetyl-α-D-fucosamine biosynthesis; UDP-N-acetyl-α-D-galactosaminuronate biosynthesis; UDP-N-acetyl-α-D-mannosaminouronate biosynthesis; UDP-N-acetyl-α-D-quinovosamine biosynthesis; UDP-N-acetyl-β-L-fucosamine biosynthesis; UDP-N-acetyl-β-L-quinovosamine biosynthesis; UDP-N-acetyl-D-galactosamine biosynthesis I; UDP-N-acetyl-D-glucosamine biosynthesis I